4-aminobutyraldehyde:NAD+ oxidoreductase
KEGG reaction R01986

## Equation
4-Aminobutyraldehyde + NADP+ + H2O <=> 4-Aminobutanoate + NADPH + H+

## Compounds
H2O (C00001, H2O)
NADPH (C00005, C21H30N7O17P3)
NADP+ (C00006, C21H29N7O17P3)
H+ (C00080, H)
4-Aminobutanoate (C00334, C4H9NO2)
4-Aminobutyraldehyde (C00555, C4H9NO)

## Substrate-product pairs
NADPH / NADP+ (RC00001)
4-Aminobutanoate / 4-Aminobutyraldehyde (RC00080)

## Pathways
Arginine and proline metabolism (map00330)
Metabolic pathways (map01100)

## Enzymes
aldehyde dehydrogenase (NAD+) (EC 1.2.1.3)

## Orthologs
aldehyde dehydrogenase (NAD+) (ALDH, K00128): human ALDH2, ALDH1B1, ALDH3A2; budding yeast ALD5, HFD1, ALD3, ALD2, ALD4, ALD6; Arabidopsis ALDH2B7, ALDH3H1, ALDH2B4, ALDH22A1, ALDH3I1, ALDH3F1
aldehyde dehydrogenase family 9 member A1 (ALDH9A1, K00149): human ALDH9A1
aldehyde dehydrogenase family 7 member A1 (ALDH7A1, K14085): human ALDH7A1; Arabidopsis ALDH7B4

## Cross-references
RHEA: 30806
